MNXR119716: reaction in the MetaNetX namespace

Reaction: cytosylglucuronic acid + Acceptor = cytosyl-4'-dehydro-beta-D-glucuronate + a reduced two electron carrier
Not balanced or not checked.
Compounds:
- cytosylglucuronic acid (MNXM147458; chebi:132133), C10H13N3O7, charge 0, SMILES NC1=NC(=O)N([C@@H]2O[C@H](C(=O)O)[C@@H](O)[C@H](O)[C@H]2O)C=C1
- Acceptor (MNXM8975; keggC:C00028)
- cytosyl-4'-dehydro-beta-D-glucuronate (MNXM148179; metacycM:CPD-17161), C10H10N3O7, charge -1, SMILES NC1=NC(=O)N([C@@H]2O[C@H](C(=O)[O-])C(=O)[C@H](O)[C@H]2O)C=C1
- a reduced two electron carrier (MNXM36; metacycM:Donor-H2), H4*, charge 0, SMILES [H][*]([H])([H])[H]
EC numbers: 1.1

The same reaction in each source database:
- MetaCyc RXN-15928: cytosyl-beta-D-glucuronate + an oxidized electron carrier => cytosyl-4'-dehydro-beta-D-glucuronate + a reduced two electron carrier
- ModelSEED rxn48417: Acceptor + cytosyl-beta-D-glucuronate = Donor-H2 + cytosyl-4'-dehydro-beta-D-glucuronate
